Organism: Parasynechococcus marenigrum (strain WH8102)

Member: Magnesium-protoporphyrin IX monomethyl ester [oxidative] cyclase, gene acsF (SYNW1198), UniProt Q7U6Y8, EC 1.14.13.81
  Mg-protoporphyrin IX 13-monomethyl ester + 3 NADPH + 3 O2 + 2 H(+) = 3,8-divinyl protochlorophyllide a + 3 NADP(+) + 5 H2O [RHEA:33235]
  Cofactors: Fe cation
  Evidence for the pathway: by sequence model
Member: Light-independent protochlorophyllide reductase subunit B, gene chlB (SYNW1724), UniProt Q7U5I3, EC 1.3.7.7
  chlorophyllide a + oxidized 2[4Fe-4S]-[ferredoxin] + 2 ADP + 2 phosphate = protochlorophyllide a + reduced 2[4Fe-4S]-[ferredoxin] + 2 ATP + 2 H2O [RHEA:28202]
  Cofactors: [4Fe-4S] cluster
  Function: Component of the dark-operative protochlorophyllide reductase (DPOR) that uses Mg-ATP and reduced ferredoxin to reduce ring D of protochlorophyllide (Pchlide) to form chlorophyllide a (Chlide). This reaction is light-independent. The NB-protein (ChlN-ChlB) is the catalytic component of the complex.
  Evidence for the pathway: by sequence model
Member: Light-independent protochlorophyllide reductase iron-sulfur ATP-binding protein, gene chlL (SYNW1725), UniProt Q7U5I2, EC 1.3.7.7
  chlorophyllide a + oxidized 2[4Fe-4S]-[ferredoxin] + 2 ADP + 2 phosphate = protochlorophyllide a + reduced 2[4Fe-4S]-[ferredoxin] + 2 ATP + 2 H2O [RHEA:28202]
  Cofactors: [4Fe-4S] cluster
  Evidence for the pathway: by sequence model
Member: Light-independent protochlorophyllide reductase subunit N, gene chlN (SYNW1723), UniProt Q7U5I4, EC 1.3.7.7
  chlorophyllide a + oxidized 2[4Fe-4S]-[ferredoxin] + 2 ADP + 2 phosphate = protochlorophyllide a + reduced 2[4Fe-4S]-[ferredoxin] + 2 ATP + 2 H2O [RHEA:28202]
  Cofactors: [4Fe-4S] cluster
  Function: Component of the dark-operative protochlorophyllide reductase (DPOR) that uses Mg-ATP and reduced ferredoxin to reduce ring D of protochlorophyllide (Pchlide) to form chlorophyllide a (Chlide). This reaction is light-independent. The NB-protein (ChlN-ChlB) is the catalytic component of the complex.
  Evidence for the pathway: by sequence model

Pathway: chlorophyll biosynthesis (light-independent) (porphyrin-containing compound metabolism) in Parasynechococcus marenigrum (strain WH8102).
